L-amino-acid dehydrogenase
EC 1.4.1.5
Class: Oxidoreductases > Acting on the CH-NH2 group of donors > With NAD+ or NADP+ as acceptor
Systematic name: L-amino-acid:NAD+ oxidoreductase (deaminating)

Reaction
- an L-amino acid + H2O + NAD+ = a 2-oxo carboxylate + NH3 + NADH + H+

Reactions in KEGG
- alpha-Amino acid + H2O + NAD+ <=> 2-Oxo acid + Ammonia + NADH + H+ (R00145)
- alpha-Amino acid + H2O + NADP+ <=> 2-Oxo acid + Ammonia + NADPH + H+ (R00146)
- L-Amino acid + NAD+ + H2O <=> 2-Oxo acid + Ammonia + NADH + H+ (R01258)

Substrates
- L-amino acid; H2O; NAD+

Products
- 2-oxo carboxylate; NH3; NADH; H+

Comment
- Acts on aliphatic amino acids.

History
- EC 1.4.1.5 created 1961

References
- NISMAN B and MAGER J. Diphosphopyridine nucleotide and phosphate requirement for oxidation of amino-acids by cell-free extracts of obligate anaerobes. Nature 169:243-4 (1952) PMID:14910739
